Reaction: H2O + Gly-Pro-4-Nitroanilide p-toluenesulfonate <-> 4-Nitroaniline + Gly-Pro (SABIO-RK)

Homo sapiens: dipeptidyl-peptidase IV (EC 3.4.14.5), DPP4 (P27487). Source: Two highly conserved glutamic acid residues in the predicted beta propeller domain of dipeptidyl peptidase IV are required for its enzyme activity (PMID 10570924).
  - H2O + Gly-Pro-4-Nitroanilide p-toluenesulfonate => 4-Nitroaniline + Gly-Pro; rate law Michaelis-Menten; recombinant; pH 7, 19 °C; Vmax 0.0257 ± 0.00055, Km(Gly-Pro-4-Nitroanilide p-toluenesulfonate) 0.000458 ± 2.247e-05 M, concentration(Gly-Pro-4-Nitroanilide p-toluenesulfonate) 1.3e-05 to 0.0017 M
  - Gly-Pro-4-Nitroanilide p-toluenesulfonate + H2O => Gly-Pro + 4-Nitroaniline
  - H2O + Gly-Pro-4-Nitroanilide p-toluenesulfonate => Gly-Pro + 4-Nitroaniline
  - Gly-Pro-4-Nitroanilide p-toluenesulfonate + H2O => 4-Nitroaniline + Gly-Pro
  - H2O + Gly-Pro-4-Nitroanilide p-toluenesulfonate => 4-Nitroaniline + Gly-Pro